Curated chemical-gene interactions, Comparative Toxicogenomics Database
Organism: Homo sapiens

Interactions in context:
- CYP27A1 protein results in increased chemical synthesis of the compound (PMID 14622972)
- [CYP27A1 protein results in increased metabolism of Cholesterol] which results in increased chemical synthesis of the compound (PMID 8078928, 9215552)
- [CYP27A1 protein results in increased oxidation of 27-hydroxycholesterol] which results in increased chemical synthesis of the compound (PMID 9660774)
- the compound affects the reaction [NR1H3 protein binds to NCOA2 protein] (PMID 11089551)
- the compound binds to and results in increased activity of NR1H3 protein (PMID 11089551)

Compound: 3-hydroxy-5-cholestenoic acid (MeSH C029435)
